Pathway: UMP biosynthesis via salvage pathway
Organism: Pseudomonas putida (strain ATCC 700007 / DSM 6899 / JCM 31910 / BCRC 17059 / LMG 24140 / F1)

Class: Pyrimidine metabolism

Sub-pathway: UMP from uracil
Step 1 of 1: Uracil phosphoribosyltransferase, gene upp (Pput_0774), UniProt A5VYH8, EC 2.4.2.9
  UMP + diphosphate = 5-phospho-alpha-D-ribose 1-diphosphate + uracil [RHEA:13017]
  Cofactors: Mg(2+)
  Regulation: Allosterically activated by GTP.
  Evidence for the pathway: by sequence model
